Protein: IST1
Species: Saccharomyces cerevisiae S288C
Database: Gene Ontology annotations (SGD)
Regulator gene: S000005209, Ist1p

Repressed targets (2):
- VPS4 (S000006377), AAA family ATPase VPS4: target of ATPase inhibitor activity, direct assay, during or as part of late endosome to vacuole transport via multivesicular body sorting pathway, PMID 18032582
- CDC48 (S000002284), AAA family ATPase CDC48: target of ATPase inhibitor activity, mutant phenotype, during or as part of endosome to plasma membrane protein transport, PMID 36125415
